ABeta(1-42) oligomer-induced oxidative stress
The 2013 Discovery Award from the Society for Free Radical Biology and Medicine: Selected Discoveries from the Butterfield Laboratory of Oxidative Stress and Its Sequelae in Brain in Cognitive Disorders Exemplified by Alzheimer Disease and Chemotherapy Induced Cognitive Impairment. D. Allan Butterfield. Free Radic Biol Med. ;0:157-174. PMC4146642, F7

Some findings and discoveries related to Aβ(1-42) oligomer-induced oxidative stress and its sequela published from the Butterfield laboratory that contribute to a unifying oxidative stress centric hypothesis for neuronal death in AD that is consistent with the pathology, biochemical alterations, and clinical presentation in this disorder. Amyloid β-peptide, produced by β- and γ-secretase (top, middle panel), aggregates into extracellular fibrils forming the core of SP or aggregates into hydrophobic oligomers that insert into the plasma membrane. One-electron oxidation of the S-atom of Met-35 of Aβ(1-42) [see text] initates the chain reaction of lipid peroxidation (LPO), greatly amplyfing the damage of the initial free radical on the peptide. HNE, produced by LPO, binds to and causes dysfunction of key proteins in the PM and cytosol. Among the former are ion-motive ATPases, e.g., Na,K-ATPase and Ca-ATPase. The resultant loss of cell potential opens voltage gated Ca2+ channels, leading to a massive influx of Ca2+ to the cytosol (bottom, right panel), and subsequent attempts to sequester this Ca2+ in ER and mitochondria. However, this massive overload of Ca2+ causes ER to undergo unfolded protein response and damage and decreases protein synthesis. Mitochondrial Ca2+ overload causes swelling of mitochondria and opening of the MPTP with release of cytochrome c to initiate the intrinsic pathway for apoptosis (bottom, right panel). The intracellular Ca2+ also activates numerous degradative enzymes such as calpains, PLA2, endonucleases, etc. causing necrotic mechanisms to engage (see text). The oxidative stress in cytosol and mitochondria lead to damage to many glycolytic, TCA, and ETC enzymes or complexes, resulting in dramatic loss of ATP production (bottom, right panel), which leads to loss of many important neuronal functions, ranging from axonal transport to neurotransmission (bottom, left panel), as well as maintaining the cellular and organelle potentials. This oxidative stress also damages Pin1, which regulates both APP and Tau (top, left/middle panels), but also a key tau kinase (GSK-3β) and a tau phosphatase (PP2A). The resultant hyperphosphorylated tau, falls off microtubules (MT) [top, left panel], leading to cessation of anterograde and retrograde transport. Among other determimental consequences of this, synaptic-resident mitochondria are no longer able to produce the required ATP to maintain presynaptic function, including loss of LTP, needed for learning and memory (bottom, left panel). Note that Pin1 is involved in three major neuropathological hallmarks of AD: SP, NFT, and synapse loss. The intracellular detritus resulting from all these aberrant processes is not removed, since the proteostasis network of the ubiquitin-proteasome system (UPS), ER, and autophagy are all damaged by oxidative stress (see text). The Aβ(1-42)-initiated oxidative stress also leads to damage to heme oxygenase -1 (HO-1) and biliverdin reductase-A (BVR-A), which decreases intracellular antioxidant bilirubin (top, middle panel; bottom, right panel). Moreover, glutathione (GSH) is decreased because of elevated oxidative stress and since its rate limiting synthetic enzyme, γ-Glu-Cys ligase, is damaged by oxidative stress. There are many other processes associated with oxidative stress on which we and others have published. However, this schematic diagram outlines some of the key processes involved in neuronal death in AD that fit the pathology, biochemical alterations, and clinical presentations observed in AD that were published from our laboratory based on neurochemical, oxidative stress, and proteomics studies of AD and its earlier forms.

Automatic matches of the figure's words to Homo sapiens gene names (unchecked): PIN1, CA9, AR
